A lipid-related gene of Mus musculus (LIPID MAPS Proteome Database).

Similarity: Belongs to the OSBP family.
Similarity: Contains 1 PH domain.
GO function: cholesterol binding (IEA)
GO process: lipid transport (IEA)
GO component: membrane (IEA)
Domains: Oxysterol-binding protein; Oxysterol-binding protein, conserved site; Pleckstrin homology domain; Pleckstrin homology-like domain

Name of this entry: Osbpl5, oxysterol binding protein-like 5 (Mus musculus).